# 7-Methylguanine
KEGG compound C02242

[Properties]
  Formula: C6H7N5O
  Exact mass: 165.0651
  Mol weight: 165.15

[Cross-references]
  CAS: 578-76-7
  PubChem: 5305
  PDB-CCD: MY6[PDBj]
  NIKKAJI: J101.566D
